MNXR135455: maltose:phosphate 1-beta-D-glucosyltransferase

Reaction: beta-D-glucose 1-phosphate (MNXM1106066) + D-glucose (MNXM1364061) = phosphate (MNXM9)
Not balanced or not checked.
EC numbers: 2.4.1.64 (alpha,alpha-trehalose phosphorylase); 2.4.1.8 (maltose phosphorylase)

The same reaction in each source database:
- ModelSEED rxn07015 (maltose:phosphate 1-beta-D-glucosyltransferase; a,a-trehalose:phosphate beta-D-glucosyltransferase): Phosphate = D-Glucose + beta-D-Glucose 1-phosphate
